MNXR134244: reaction in the MetaNetX namespace

Reaction: Indole-3-acetaldoxime = anthranilate
Not balanced or not checked.
Compounds:
- Indole-3-acetaldoxime (MNXM1106910; seedM:cpd03466)
- anthranilate (MNXM188; chebi:16567), C7H6NO2, charge -1, SMILES NC1=C(C(=O)[O-])C=CC=C1

The same reaction in each source database:
- ModelSEED rxn00733: Anthranilate = Indole-3-acetaldoxime
